EC 5.1.3.2: UDP-glucose 4-epimerase (BRENDA) (part 7 of 7)
Reaction: UDP-alpha-D-glucose = UDP-alpha-D-galactose

Protein in Klebsiella pneumoniae: studied in [Frirdich 2005]
Substrates and products in Klebsiella pneumoniae: UDP-galactose <=> UDP-glucose (UDP-galacturonic acid C4-epimerase also interconverts UDP-galactose and UDP-glucose, albeit at much lower activity than the interconversion of UDP-galacturonate and UDP-glucuronic acid) [Frirdich 2005]

Protein in Homo sapiens CHO-K1: CHO-K1 [Urbaniak 2006a]
Natural substrates and products in Homo sapiens CHO-K1: UDP-alpha-D-glucose <=> UDP-alpha-D-galactose (The enzyme UDP-glucose 4'-epimerase (GalE) interconverts UDP-glucose (UDP-Glc) and UDP-galactose (UDP-Gal).) [Urbaniak 2006a]

Protein in Pyrococcus horikoshii OT-3: PH0378 (O73960) [Chung 2012]
Substrates and products in Pyrococcus horikoshii OT-3: UDP-alpha-D-galactose -> UDP-alpha-D-glucose [Chung 2012]

Protein in Aspergillus fumigatus Af293: genes uge3 and uge5 encoding isozymes Uge3 and Uge5 [Lee 2014]
Natural substrates and products in Aspergillus fumigatus Af293: UDP-alpha-D-glucose -> UDP-alpha-D-galactose [Lee 2014]

Protein in Marinithermus hydrothermalis DSM 14884 / JCM 11576 / T1: Marky_1822 (F2NQX6) [Beerens 2015]
Natural substrates and products in Marinithermus hydrothermalis DSM 14884 / JCM 11576 / T1: UDP-alpha-D-glucose <=> UDP-alpha-D-galactose [Beerens 2015]

Protein in Thermus thermophilus SG0.5JP17-16: F6DEY6 [Beerens 2015]
Natural substrates and products in Thermus thermophilus SG0.5JP17-16: UDP-glucose <=> UDP-galactose [Beerens 2015]

Protein in Aspergillus niger CBS 513.88 / FGSC A1513: An14g03820 (A2R3C7) [Park 2014]
Natural substrates and products in Aspergillus niger CBS 513.88 / FGSC A1513: UDP-glucose <=> UDP-galactose [Park 2014]

Substrates and products in Saccharomyces cerevisiae 106-3D: UDP-galactose -> UDP-glucose [Fukasawa 1982]

Protein in Arabidopsis thaliana Col-0: UGE4 (Q9C7W7) [Wang 2015]

Protein in Acinetobacter baumannii Dl279779: fnlA (V5RBP5) [Shah 2018]

References:
[Fukasawa 1982] Fukasawa, T.; Segawa, T.; Nogi, Y. Uridine diphosphate glucose-4-epimerase and galactose-1-phosphate uridylyltransferase from Saccharomyces cerevisiae (1982), Methods Enzymol., 89, 584-592.
[Frirdich 2005] Frirdich, E.; Whitfield, C. Characterization of Gla(KP), a UDP-galacturonic acid C4-epimerase from Klebsiella pneumoniae with extended substrate specificity (2005), J. Bacteriol., 187, 4104-4115.
[Urbaniak 2006a] Urbaniak, M.D.; Tabudravu, J.N.; Msaki, A.; Matera, K.M.; Brenk, R.; Jaspars, M.; Ferguson, M.A. Identification of novel inhibitors of UDP-Glc 4-epimerase, a validated drug target for african sleeping sickness (2006), Bioorg. Med. Chem. Lett., 16, 5744-5747.
[Chung 2012] Chung, S.K.; Ryu, S.I.; Lee, S.B. Characterization of UDP-glucose 4-epimerase from Pyrococcus horikoshii: regeneration of UDP to produce UDP-galactose using two-enzyme system with trehalose (2012), Biores. Technol., 110, 423-429.
[Lee 2014] Lee, M.J.; Gravelat, F.N.; Cerone, R.P.; Baptista, S.D.; Campoli, P.V.; Choe, S.I.; Kravtsov, I.; Vinogradov, E.; Creuzenet, C.; Liu, H.; Berghuis, A.M.; Latge, J.P.; Filler, S.G.; Fontaine, T.; Sheppard, D.C. Overlapping and distinct roles of Aspergillus fumigatus UDP-glucose 4-epimerases in galactose metabolism and the synthesis of galactose-containing cell wall polysaccharides (2014), J. Biol. Chem., 289, 1243-1256.
[Beerens 2015] Beerens, K.; Soetaert, W.; Desmet, T. UDP-hexose 4-epimerases a view on structure, mechanism and substrate specificity (2015), Carbohydr. Res., 414, 8-14 .
[Park 2014] Park, J.; Tefsen, B.; Arentshorst, M.; Lagendijk, E.; van den Hondel, C.A.; van Die, I.; Ram, A.F. Identification of the UDP-glucose-4-epimerase required for galactofuranose biosynthesis and galactose metabolism in A. niger (2014), Fungal Biol. Biotechnol., 1, 6 .
[Wang 2015] Wang, S.; Ito, T.; Uehara, M.; Naito, S.; Takano, J. UDP-D-galactose synthesis by UDP-glucose 4-epimerase 4 is required for organization of the trans-Golgi network/early endosome in Arabidopsis thaliana root epidermal cells (2015), J. Plant Res., 128, 863-873 .
[Shah 2018] Shah, B.; Ashwood, H.; Harrop, S.; Farrugia, D.; Paulsen, I.; Mabbutt, B. Crystal structure of a UDP-GlcNAc epimerase for surface polysaccharide biosynthesis in Acinetobacter baumannii (2018), PLoS ONE, 13, e0191610 .